Organism: Janthinobacterium sp. (strain Marseille) (Minibacterium massiliensis)

Sub-pathway: lipid IV(A) from (3R)-3-hydroxytetradecanoyl-[acyl-carrier-protein] and UDP-N-acetyl-alpha-D-glucosamine
Step 1 of 6: Acyl-[acyl-carrier-protein]--UDP-N-acetylglucosamine O-acyltransferase, gene lpxA (mma_2046), UniProt A6SZN9, EC 2.3.1.129
  a (3R)-hydroxyacyl-[ACP] + UDP-N-acetyl-alpha-D-glucosamine = a UDP-3-O-[(3R)-3-hydroxyacyl]-N-acetyl-alpha-D-glucosamine + holo-[ACP] [RHEA:67812]
  Location: Cytoplasm
  Evidence for the pathway: by sequence model
Step 6 of 6: Tetraacyldisaccharide 4'-kinase, gene lpxK (mma_2579), UniProt A6T172, EC 2.7.1.130
  a lipid A disaccharide + ATP = a lipid IVA + ADP + H(+) [RHEA:67840]
  Function: Transfers the gamma-phosphate of ATP to the 4'-position of a tetraacyldisaccharide 1-phosphate intermediate (termed DS-1-P) to form tetraacyldisaccharide 1,4'-bis-phosphate (lipid IVA).
  Evidence for the pathway: by sequence model

Pathway: lipid IV(A) biosynthesis (glycolipid biosynthesis) in Janthinobacterium sp. (strain Marseille) (Minibacterium massiliensis).
